Tetrahydrofolate interconversion in Escherichia coli O9:H4 (strain HS)

Class: One-carbon metabolism

Member: Bifunctional protein FolD, gene folD (EcHS_A0603), UniProt A7ZXI3, EC 1.5.1.5, 3.5.4.9
  (6R)-5,10-methylene-5,6,7,8-tetrahydrofolate + NADP(+) = (6R)-5,10-methenyltetrahydrofolate + NADPH [RHEA:22812]
  (6R)-5,10-methenyltetrahydrofolate + H2O = (6R)-10-formyltetrahydrofolate + H(+) [RHEA:23700]
  Function: Catalyzes the oxidation of 5,10-methylenetetrahydrofolate to 5,10-methenyltetrahydrofolate and then the hydrolysis of 5,10-methenyltetrahydrofolate to 10-formyltetrahydrofolate.
  Evidence for the pathway: by sequence model
Member: Serine hydroxymethyltransferase, gene glyA (EcHS_A2704), UniProt A8A359, EC 2.1.2.1
  (6R)-5,10-methylene-5,6,7,8-tetrahydrofolate + glycine + H2O = (6S)-5,6,7,8-tetrahydrofolate + L-serine [RHEA:15481]
  Cofactors: pyridoxal 5'-phosphate
  Location: Cytoplasm
  Function: Catalyzes the reversible interconversion of serine and glycine with tetrahydrofolate (THF) serving as the one-carbon carrier. This reaction serves as the major source of one-carbon groups required for the biosynthesis of purines, thymidylate, methionine, and other important biomolecules. Also exhibits THF-independent aldolase activity toward beta-hydroxyamino acids, producing glycine and aldehydes, via a retro-aldol mechanism.
  Evidence for the pathway: by sequence model
